MIR4732 (Homo sapiens): relations recorded in Comparative Toxicogenomics Database

MIR4732 is affected by Lactic Acid [PMID 30851411]; doxorubicin [PMID 26842497]; sodium arsenite [PMID 28972549].